Fatty Acids
Homo sapiens, Comparative Toxicogenomics Database, MeSH D005227

Fatty Acids results in increased expression of mRNA:
- ACACA, FASN, HMGCR, PCSK9, SCD, SREBF1, SREBF2 (PMID 32739470)
- MLXIPL (PMID 22658938)

Fatty Acids results in decreased expression of mRNA:
- FOXO1, LDLR, SIRT1 (PMID 32739470)

Fatty Acids results in increased expression of protein:
- PCSK9, SREBF1, SREBF2 (PMID 32739470)

Fatty Acids results in decreased expression of protein:
- ESR1, LDLR (PMID 32739470)

Fatty Acids results in increased degradation of protein:
- ABCA1 (PMID 16118212)

Fatty Acids results in increased secretion of protein:
- PCSK9 (PMID 32739470)

Interactions in context:
- triacsin C inhibits the reaction [Fatty Acids results in increased degradation of ABCA1 protein] (PMID 16118212)
- 1,3-bis(4-hydroxyphenyl)-4-methyl-5-(4-(2-piperidinylethoxy)phenol)-1H-pyrazole inhibits the reaction [alisol B 23-acetate inhibits the reaction [Fatty Acids results in increased expression of ACACA mRNA]] (PMID 32739470)
- alisol B 23-acetate inhibits the reaction [Fatty Acids results in increased expression of ACACA mRNA] (PMID 32739470)
- ACADVL protein mutant form results in decreased oxidation of Fatty Acids (PMID 20060901)
- Bezafibrate inhibits the reaction [ACADVL protein mutant form results in decreased oxidation of Fatty Acids] (PMID 20060901)
- [LEP protein results in increased oxidation of Fatty Acids] which results in increased expression of CCL2 (PMID 11342529)
- CD36 protein results in increased uptake of Fatty Acids (PMID 25745068)
- [Tetracycline results in increased expression of CD36 protein] which results in increased uptake of Fatty Acids (PMID 25745068)
- CFTR protein mutant form affects the expression of and affects the metabolism of Fatty Acids (PMID 14762183)
- CIDEC protein affects the metabolism of Fatty Acids (PMID 18702959)
- alisol B 23-acetate inhibits the reaction [Fatty Acids results in decreased expression of ESR1 protein] (PMID 32739470)
- ESR1 protein promotes the reaction [alisol B 23-acetate inhibits the reaction [Fatty Acids results in decreased expression of LDLR protein]] (PMID 32739470)
- ESR1 protein promotes the reaction [alisol B 23-acetate inhibits the reaction [Fatty Acids results in decreased expression of SIRT1 protein]] (PMID 32739470)
- ESR1 protein promotes the reaction [alisol B 23-acetate inhibits the reaction [Fatty Acids results in increased expression of PCSK9 protein]] (PMID 32739470)
- ESR1 protein promotes the reaction [alisol B 23-acetate inhibits the reaction [Fatty Acids results in increased expression of SREBF1 protein]] (PMID 32739470)
- ESR1 protein promotes the reaction [alisol B 23-acetate inhibits the reaction [Fatty Acids results in increased expression of SREBF2 protein]] (PMID 32739470)
- ESR1 protein promotes the reaction [alisol B 23-acetate inhibits the reaction [Fatty Acids results in increased secretion of PCSK9 protein]] (PMID 32739470)
- 1,3-bis(4-hydroxyphenyl)-4-methyl-5-(4-(2-piperidinylethoxy)phenol)-1H-pyrazole inhibits the reaction [alisol B 23-acetate inhibits the reaction [Fatty Acids results in increased expression of FASN mRNA]] (PMID 32739470)
- alisol B 23-acetate inhibits the reaction [Fatty Acids results in increased expression of FASN mRNA] (PMID 32739470)
- FASN protein results in increased chemical synthesis of Fatty Acids (PMID 18723500)
- [Fatty Acids co-treated with INS protein] results in increased expression of FASN mRNA (PMID 24648896)
- [Fatty Acids co-treated with INS protein] results in increased expression of FASN protein (PMID 24648896)
- [Orlistat results in decreased activity of FASN protein] which results in decreased abundance of Fatty Acids (PMID 18723500)
- [Orlistat results in decreased activity of FASN protein] which results in decreased chemical synthesis of Fatty Acids (PMID 17012255)
- Quercetin inhibits the reaction [[Fatty Acids co-treated with INS protein] results in increased expression of FASN mRNA] (PMID 24648896)
- Quercetin inhibits the reaction [[Fatty Acids co-treated with INS protein] results in increased expression of FASN protein] (PMID 24648896)
- 1,3-bis(4-hydroxyphenyl)-4-methyl-5-(4-(2-piperidinylethoxy)phenol)-1H-pyrazole inhibits the reaction [alisol B 23-acetate inhibits the reaction [Fatty Acids results in decreased expression of FOXO1 mRNA]] (PMID 32739470)
- alisol B 23-acetate inhibits the reaction [Fatty Acids results in decreased expression of FOXO1 protein] (PMID 32739470)
- GLS protein results in decreased uptake of Fatty Acids (PMID 31040181)
- 1,3-bis(4-hydroxyphenyl)-4-methyl-5-(4-(2-piperidinylethoxy)phenol)-1H-pyrazole inhibits the reaction [alisol B 23-acetate inhibits the reaction [Fatty Acids results in increased expression of HMGCR mRNA]] (PMID 32739470)
- alisol B 23-acetate inhibits the reaction [Fatty Acids results in increased expression of HMGCR mRNA] (PMID 32739470)
- [Fatty Acids co-treated with INS protein] affects the phosphorylation of IGF1R protein (PMID 24648896)
- Quercetin affects the reaction [[Fatty Acids co-treated with INS protein] affects the phosphorylation of IGF1R protein] (PMID 24648896)
- [Fatty Acids co-treated with INS protein] affects the phosphorylation of IRS1 protein (PMID 24648896)
- [Fatty Acids co-treated with INS protein] results in increased expression of SREBF1 mRNA (PMID 24648896)
- [Fatty Acids co-treated with INS protein] results in increased expression of SREBF1 protein (PMID 24648896)
- Quercetin affects the reaction [[Fatty Acids co-treated with INS protein] affects the phosphorylation of IRS1 protein] (PMID 24648896)
- Quercetin inhibits the reaction [[Fatty Acids co-treated with INS protein] results in increased expression of SREBF1 mRNA] (PMID 24648896)
- Quercetin inhibits the reaction [[Fatty Acids co-treated with INS protein] results in increased expression of SREBF1 protein] (PMID 24648896)
- 1,3-bis(4-hydroxyphenyl)-4-methyl-5-(4-(2-piperidinylethoxy)phenol)-1H-pyrazole inhibits the reaction [alisol B 23-acetate inhibits the reaction [Fatty Acids results in decreased expression of LDLR protein]] (PMID 32739470)
- alisol B 23-acetate inhibits the reaction [Fatty Acids results in decreased expression of LDLR mRNA] (PMID 32739470)
- alisol B 23-acetate inhibits the reaction [Fatty Acids results in decreased expression of LDLR protein] (PMID 32739470)
- LEP protein results in increased oxidation of Fatty Acids (PMID 11342529)
- [LEP protein results in increased oxidation of Fatty Acids] which results in increased chemical synthesis of Superoxides (PMID 11342529)
- LPL protein promotes the reaction [Fatty Acids results in increased uptake of Glucose] (PMID 20628023)
- 1,3-bis(4-hydroxyphenyl)-4-methyl-5-(4-(2-piperidinylethoxy)phenol)-1H-pyrazole inhibits the reaction [alisol B 23-acetate inhibits the reaction [Fatty Acids results in increased expression of PCSK9 mRNA]] (PMID 32739470)
- 1,3-bis(4-hydroxyphenyl)-4-methyl-5-(4-(2-piperidinylethoxy)phenol)-1H-pyrazole inhibits the reaction [alisol B 23-acetate inhibits the reaction [Fatty Acids results in increased expression of PCSK9 protein]] (PMID 32739470)
- 1,3-bis(4-hydroxyphenyl)-4-methyl-5-(4-(2-piperidinylethoxy)phenol)-1H-pyrazole inhibits the reaction [alisol B 23-acetate inhibits the reaction [Fatty Acids results in increased secretion of PCSK9 protein]] (PMID 32739470)
- alisol B 23-acetate inhibits the reaction [Fatty Acids results in increased expression of PCSK9 mRNA] (PMID 32739470)
- alisol B 23-acetate inhibits the reaction [Fatty Acids results in increased expression of PCSK9 protein] (PMID 32739470)
- alisol B 23-acetate inhibits the reaction [Fatty Acids results in increased secretion of PCSK9 protein] (PMID 32739470)
- PLA2G4C protein affects the reaction [Coal Tar results in increased secretion of Fatty Acids] (PMID 21132278)
- PLA2G4C protein affects the reaction [Polycyclic Aromatic Hydrocarbons results in increased secretion of Fatty Acids] (PMID 21132278)
- PLA2G4C protein affects the reaction [SRM 1597 results in increased secretion of Fatty Acids] (PMID 21132278)
- PLIN1 gene SNP affects the susceptibility to Fatty Acids (PMID 16732014)
- 1,3-bis(4-hydroxyphenyl)-4-methyl-5-(4-(2-piperidinylethoxy)phenol)-1H-pyrazole inhibits the reaction [alisol B 23-acetate inhibits the reaction [Fatty Acids results in increased expression of SCD mRNA]] (PMID 32739470)
- alisol B 23-acetate inhibits the reaction [Fatty Acids results in increased expression of SCD mRNA] (PMID 32739470)
- 1,3-bis(4-hydroxyphenyl)-4-methyl-5-(4-(2-piperidinylethoxy)phenol)-1H-pyrazole inhibits the reaction [alisol B 23-acetate inhibits the reaction [Fatty Acids results in decreased expression of SIRT1 mRNA]] (PMID 32739470)
- 1,3-bis(4-hydroxyphenyl)-4-methyl-5-(4-(2-piperidinylethoxy)phenol)-1H-pyrazole inhibits the reaction [alisol B 23-acetate inhibits the reaction [Fatty Acids results in decreased expression of SIRT1 protein]] (PMID 32739470)
- alisol B 23-acetate inhibits the reaction [Fatty Acids results in decreased expression of SIRT1 protein] (PMID 32739470)
- Deoxycholic Acid inhibits the reaction [SLC27A2 protein results in increased uptake of Fatty Acids] (PMID 22531947)
- SLC27A2 protein results in increased uptake of Fatty Acids (PMID 22531947)
- Chenodeoxycholic Acid inhibits the reaction [SLC27A5 protein results in increased uptake of Fatty Acids] (PMID 22531947)
- Cholic Acid inhibits the reaction [SLC27A5 protein results in increased uptake of Fatty Acids] (PMID 22531947)
- Deoxycholic Acid inhibits the reaction [SLC27A5 protein results in increased uptake of Fatty Acids] (PMID 22531947)
- SLC27A5 protein results in increased uptake of Fatty Acids (PMID 22531947)
- Ursodeoxycholic Acid inhibits the reaction [SLC27A5 protein results in increased uptake of Fatty Acids] (PMID 22531947)
- 1,3-bis(4-hydroxyphenyl)-4-methyl-5-(4-(2-piperidinylethoxy)phenol)-1H-pyrazole inhibits the reaction [alisol B 23-acetate inhibits the reaction [Fatty Acids results in increased expression of SREBF1 mRNA]] (PMID 32739470)
- 1,3-bis(4-hydroxyphenyl)-4-methyl-5-(4-(2-piperidinylethoxy)phenol)-1H-pyrazole inhibits the reaction [alisol B 23-acetate inhibits the reaction [Fatty Acids results in increased expression of SREBF1 protein]] (PMID 32739470)
- alisol B 23-acetate inhibits the reaction [Fatty Acids results in increased expression of SREBF1 mRNA] (PMID 32739470)
- alisol B 23-acetate inhibits the reaction [Fatty Acids results in increased expression of SREBF1 protein] (PMID 32739470)
- 1,3-bis(4-hydroxyphenyl)-4-methyl-5-(4-(2-piperidinylethoxy)phenol)-1H-pyrazole inhibits the reaction [alisol B 23-acetate inhibits the reaction [Fatty Acids results in increased expression of SREBF2 mRNA]] (PMID 32739470)
- 1,3-bis(4-hydroxyphenyl)-4-methyl-5-(4-(2-piperidinylethoxy)phenol)-1H-pyrazole inhibits the reaction [alisol B 23-acetate inhibits the reaction [Fatty Acids results in increased expression of SREBF2 protein]] (PMID 32739470)
- alisol B 23-acetate inhibits the reaction [Fatty Acids results in increased expression of SREBF2 mRNA] (PMID 32739470)
- alisol B 23-acetate inhibits the reaction [Fatty Acids results in increased expression of SREBF2 protein] (PMID 32739470)

Effects on cell and tissue processes:
- Acetylcysteine inhibits the reaction [[bisphenol A affects fatty acid homeostasis] which results in increased uptake of and results in increased abundance of Fatty Acids], in Liver (PMID 35622622)
- [bisphenol A affects fatty acid homeostasis] which results in increased uptake of and results in increased abundance of Fatty Acids, in Liver (PMID 35622622)
- nuciferine inhibits the reaction [[Oleic Acid affects fatty acid homeostasis] which results in increased abundance of Fatty Acids], in Hep G2 Cells (PMID 26539118)
- [Oleic Acid affects fatty acid homeostasis] which results in increased abundance of Fatty Acids, in Hep G2 Cells (PMID 26539118)
- PASK protein promotes the reaction [[Oleic Acid affects fatty acid homeostasis] which results in increased abundance of Fatty Acids], in Hep G2 Cells (PMID 26539118)
- Vitamin E inhibits the reaction [[Oleic Acid affects fatty acid homeostasis] which results in increased abundance of Fatty Acids], in Hep G2 Cells (PMID 26539118)
- [bisphenol A affects fatty acid metabolic process] which results in decreased export of Fatty Acids, in Mesenchymal Stem Cells, Cells, Cultured, Adipocytes, Extracellular Fluid (PMID 38048832)
- [Propofol affects fatty acid metabolic process] which results in increased abundance of Fatty Acids, in Ovary, Cell Line, Tumor (PMID 36207479)
- [Rosiglitazone affects fatty acid metabolic process] which results in decreased export of Fatty Acids, in Mesenchymal Stem Cells, Cells, Cultured, Adipocytes, Extracellular Fluid (PMID 38048832)
- [Triclosan affects fatty acid metabolic process] which results in decreased export of Fatty Acids, in Mesenchymal Stem Cells, Cells, Cultured, Adipocytes, Extracellular Fluid (PMID 38048832)
- [Tritolyl Phosphates affects fatty acid metabolic process] which results in increased abundance of Fatty Acids, in Hep G2 Cells (PMID 34225124)
- [[Vehicle Emissions results in increased abundance of Air Pollutants] which affects fatty acid metabolic process] which affects the abundance of Fatty Acids, in Plasma (PMID 38136241)
- [[acetyl methyl tetramethyl tetralin co-treated with Biotin co-treated with Pantothenic Acid co-treated with Dexamethasone co-treated with INS1 protein co-treated with 1-Methyl-3-isobutylxanthine co-treated with Thyroxine co-treated with TF protein] affects fatty acid transport] which results in decreased import of Fatty Acids, in Adipocytes, Cells, Cultured (PMID 34323617)
- [bisphenol A affects fatty acid transport] which results in increased uptake of Fatty Acids, in Liver, Cell Line (PMID 32623698)
- Fulvestrant inhibits the reaction [[bisphenol A affects fatty acid transport] which results in increased uptake of Fatty Acids], in Liver, Cell Line (PMID 32623698)
- HNF1B protein inhibits the reaction [[bisphenol A affects fatty acid transport] which results in increased uptake of Fatty Acids], in Liver, Cell Line (PMID 32623698)
- PPARG protein affects the reaction [[bisphenol A affects fatty acid transport] which results in increased uptake of Fatty Acids], in Liver, Cell Line (PMID 32623698)
- PPARG protein affects the reaction [Fulvestrant inhibits the reaction [[bisphenol A affects fatty acid transport] which results in increased uptake of Fatty Acids]], in Liver, Cell Line (PMID 32623698)
- [[quinoxyfen co-treated with Biotin co-treated with Pantothenic Acid co-treated with Dexamethasone co-treated with INS1 protein co-treated with 1-Methyl-3-isobutylxanthine co-treated with Thyroxine co-treated with TF protein] affects fatty acid transport] which results in decreased import of Fatty Acids, in Adipocytes, Cells, Cultured (PMID 34323617)
- [[Rosiglitazone co-treated with Biotin co-treated with Pantothenic Acid co-treated with Dexamethasone co-treated with INS1 protein co-treated with 1-Methyl-3-isobutylxanthine co-treated with Thyroxine co-treated with TF protein] affects fatty acid transport] which results in increased import of Fatty Acids, in Adipocytes, Cells, Cultured (PMID 34323617)
- [mono-(2-ethylhexyl)phthalate affects glycerolipid biosynthetic process] which affects the abundance of Fatty Acids, in Placenta, Trophoblasts, Cells, Cultured (PMID 30810372)
- [TVB-3664 affects import into cell] which results in increased import of Fatty Acids, in Melanocytes, Cell Line, Tumor (PMID 37072838)
- Berberine inhibits the reaction [[Fatty Acids co-treated with INS protein] results in increased lipid biosynthetic process], in Hep G2 Cells (PMID 24648896)
- [Fatty Acids co-treated with INS protein] results in increased lipid biosynthetic process, in Hep G2 Cells (PMID 24648896)
- Quercetin inhibits the reaction [[Fatty Acids co-treated with INS protein] results in increased lipid biosynthetic process], in Hep G2 Cells (PMID 24648896)
- alisol B 23-acetate inhibits the reaction [[Fatty Acids results in increased lipid import into cell] which results in increased abundance of Triglycerides], in Hepatocytes (PMID 32739470)
- [Fatty Acids results in increased lipid import into cell] which results in increased abundance of Triglycerides, in Hepatocytes (PMID 32739470)
- [Fluoxetine affects lipid metabolic process] which results in increased abundance of Fatty Acids, in Neuroepithelial Cells, Stem Cells (PMID 37386098)
- [Isoniazid affects lipid modification] which affects the lipidation of Fatty Acids, in Hep G2 Cells (PMID 40015660)
- alisol B 23-acetate inhibits the reaction [[Fatty Acids results in increased positive regulation of cholesterol biosynthetic process] which results in increased abundance of Cholesterol], in Hepatocytes (PMID 32739470)
- [Fatty Acids results in increased positive regulation of cholesterol biosynthetic process] which results in increased abundance of Cholesterol, in Hepatocytes (PMID 32739470)
- [[Methionine deficiency co-treated with Choline deficiency] results in increased positive regulation of fatty acid transport] which results in increased uptake of Fatty Acids, in Liver, Cell Line, Tumor (PMID 25712622)
- Quercetin inhibits the reaction [[[Methionine deficiency co-treated with Choline deficiency] results in increased positive regulation of fatty acid transport] which results in increased uptake of Fatty Acids], in Liver, Cell Line, Tumor (PMID 25712622)
- [geraniol affects regulation of lipid biosynthetic process] which results in increased chemical synthesis of Fatty Acids, in Hep G2 Cells (PMID 21735455)
- geraniol promotes the reaction [[Simvastatin affects regulation of lipid biosynthetic process] which results in increased chemical synthesis of Fatty Acids], in Hep G2 Cells (PMID 21735455)
- [Simvastatin affects regulation of lipid biosynthetic process] which results in increased chemical synthesis of Fatty Acids, in Hep G2 Cells (PMID 21735455)
- [Fatty Acids co-treated with INS protein] results in increased triglyceride biosynthetic process, in Hep G2 Cells (PMID 24648896)
- Quercetin inhibits the reaction [[Fatty Acids co-treated with INS protein] results in increased triglyceride biosynthetic process], in Hep G2 Cells (PMID 24648896)
